PDE4A (Homo sapiens): relations recorded in PhosphoSitePlus

PDE4A has its phosphorylation controlled by PRKACA [PMID 12023945, 18212344, 18220336, 19276368, 20068231, 21712546 and 10 more].